Pathway figure: Apoptotic molecular signaling pathway
Paper: Disrupting CCT-β : β-tubulin selectively kills CCT-β overexpressed cancer cells through MAPKs activation. Yan-Jin Liu, et al. Cell Death Dis. 2017 Sep;8(9):e3052. PMC5636972, Figure 7
Candidate Homo sapiens genes, from OCR of the figure and alias matching: CASP8, CASP4, BAX, BAK1, CASP9, CASP7, CASP3, PCYT1B, CASP1, CASP10, CASP6, CASP14, EIF2AK3, CASP5, CASP2, CASP12

Caption: The apoptotic molecular signaling pathway. Both protein ubiquitination/degradation and the ERAD pathways are activated through the MAPKs, at the onset of CCT-β : β-tubulin complex disruption
